LGALSL (Homo sapiens): relations recorded in Comparative Toxicogenomics Database
Gene-to-gene relations here were derived automatically, often by joining two papers through a shared chemical. They need not mean that one gene acts on the other.

LGALSL has its state changed by ABCC1 [PMID 12018890, 23052202, 26598702]; AQP9 [PMID 15336539, 16968895, 19100828, 23563754, 25953102, 26598702]; CSF3 [PMID 22940758, 26598702]; SLC2A1 [PMID 17064664, 26598702].
LGALSL is affected by 17beta-estradiol [PMID 31614463]; 2,3,7,8-tetrachlorodibenzodioxine [PMID 21632981, 33387578]; Arsenic [PMID 32525701]; Arsenic Trioxide [PMID 26598702]; CGP 52608 [PMID 28238834]; Lactic Acid [PMID 30851411]; N(alpha)-methyl-L-tryptophan [PMID 31054353]; acrolein [PMID 32699268]; all-trans-retinoic acid [PMID 33167477]; alpha-pinene [PMID 32699268]; benzo[a]pyrene diol epoxide I [PMID 19150397]; bis(2-chloroethyl) sulfide [PMID 25102026]; caffeine [PMID 35688186]; coumarin [PMID 35688186]; cyclosporin A [PMID 27989131]; doxorubicin [PMID 29803840]; hydroquinone [PMID 31256213]; ivermectin [PMID 32959892]; ozone [PMID 32699268]; paracetamol [PMID 21420995, 22230336, 33387578]; phenobarbital [PMID 19159669, 23091169]; progesterone [PMID 20864642]; rotenone [PMID 28374803, 29955902]; sodium arsenite [PMID 22714537, 29319823]; sunitinib [PMID 31533062].
LGALSL is affected by temozolomide [PMID 31758290]; thimerosal [PMID 27188386]; urethane [PMID 28818685]; valproic acid [PMID 23179753, 25979313]; volatile organic compound [PMID 32699268].
LGALSL is in a complex with RORA.